Possible Homo sapiens genes, matched automatically to the figure's text: AKT1, AKT2, AKT3, GSK3B, CCND2, CDK4, CDK2

Caption: Sketch diagram illustrated the target genes by the selected miRNAs in ROS-AKT-cyclinsenescence pathway.
Paper: Oxidative stress-induced miRNAs modulate AKT signaling and promote cellular senescence in uterine leiomyoma. Xiuhua Xu, et al. J Mol Med (Berl). 2018 Oct;96(10):1095-1106. PMC6135677, F7
Pathway figure: Sketch diagram illustrated the target genes by the selected miRNAs in ROS-AKT-cyclinsenescence pathway
